MAPKAPK3 (Homo sapiens): relations recorded in PhosphoSitePlus

MAPKAPK3 changes the state of HSPB1 [PMID 1332886, 1730670, 7750577, 8626550, 9628874, 10383393 and 121 more].
MAPKAPK3 controls phosphorylation of BECN1 [PMID 20736484, 23878393, 25693418, 26994142, 29079782, 30057310 and 5 more]; HSPB1 [PMID 1332886, 1730670, 7750577, 8626550, 9628874, 10383393 and 121 more]; TAB3 [PMID 18021073, 18669648, 23186163, 23749302, 27009840].